Organism: Aliivibrio salmonicida (strain LFI1238) (Vibrio salmonicida (strain LFI1238))

Member: 3-hydroxydecanoyl-[acyl-carrier-protein] dehydratase, gene fabA (VSAL_I1556), UniProt B6ELS3, EC 4.2.1.59, 5.3.3.14
  a (3R)-hydroxyacyl-[ACP] = a (2E)-enoyl-[ACP] + H2O [RHEA:13097]
  (3R)-hydroxydecanoyl-[ACP] = (2E)-decenoyl-[ACP] + H2O [RHEA:41860]
  (2E)-decenoyl-[ACP] = (3Z)-decenoyl-[ACP] [RHEA:23568]
  Location: Cytoplasm
  Function: Necessary for the introduction of cis unsaturation into fatty acids. Catalyzes the dehydration of (3R)-3-hydroxydecanoyl-ACP to E-(2)-decenoyl-ACP and then its isomerization to Z-(3)-decenoyl-ACP. Can catalyze the dehydratase reaction for beta-hydroxyacyl-ACPs with saturated chain lengths up to 16:0, being most active on intermediate chain length.
  Evidence for the pathway: by sequence model
Member: Enoyl-[acyl-carrier-protein] reductase [NADH], gene fabV (VSAL_I2028), UniProt B6EHQ2, EC 1.3.1.9
  a 2,3-saturated acyl-[ACP] + NAD(+) = a (2E)-enoyl-[ACP] + NADH + H(+) [RHEA:10240]
  Evidence for the pathway: by sequence model

Pathway: fatty acid biosynthesis (lipid metabolism) in Aliivibrio salmonicida (strain LFI1238) (Vibrio salmonicida (strain LFI1238)).
